ASIC2 (amiloride-sensitive cation channel 1, neuronal)
Signalling relations curated in SPIKE. Organism: Homo sapiens.

Interacts with: PICK1 (IP) [PMID 11739374, 11802773, 16713569]